A human disease entry

## Genes
* CYLD (CYLD lysine 63 deubiquitinase)

## Pathways
* NF-kappa B signaling pathway (hsa04064)
* RIG-I-like receptor signaling pathway (hsa04622)
* Necroptosis (hsa04217)
* C-type lectin receptor signaling pathway (hsa04625)
* Osteoclast differentiation (hsa04380)

## Networks
* Necroptosis (nt06527)

This disease is Multiple familial trichoepithelioma.
KEGG disease H00829
Category: Neoplasm

Multiple familial trichoepithelioma (MFT) is a benign epidermal tumor characterized by grouped nodules and papules on the face. The lesions are derived from immature hair follicles. It is inherited in autosomal dominant fashion and is related to Brooke-Spiegler syndrome and Familial cylindromatosis.

## Classification
* Human diseases in ICD-11 classification > 02 Neoplasms > Benign neoplasms, except of lymphoid, haematopoietic, central nervous system or related tissues > Benign non-mesenchymal neoplasms > Benign cutaneous neoplasms > 2F22  Benign neoplasms of epidermal appendages
* Pathway-based classification of diseases > Cellular process > nt06527  Necroptosis

## Cross-references
* ICD-11: 2F22
* MeSH: C536552
* OMIM: 601606

## References
* Oranje AP et al. Multiple familial trichoepithelioma and familial cylindroma: one cause! J Eur Acad Dermatol Venereol 22:1395-6 (2008) doi:10.1111/j.1468-3083.2008.02648.x
* Kazakov DV et al. Multiple (familial) trichoepitheliomas: a clinicopathological and molecular biological study, including CYLD and PTCH gene analysis, of a series of 16 patients. Am J Dermatopathol 33:251-65 (2011) PMID:21389835 [CYLD]
